Organism: Plasmodium falciparum 3D7
Source: Malaria Parasite Metabolic Pathways (MPMP)

Proteins in the map:
- PF3D7_0729200: 1-cys peroxiredoxin
- PF3D7_0628000: 6-pyruvoyltetrahydropterin synthase
- PF3D7_1477800: acyl-CoA binding protein
- PF3D7_1354500: adenylosuccinate synthetase
- PF3D7_1133400: apical membrane antigen 1
- PF3D7_1323000: beta-hydroxyacyl-ACP dehydratase
- PF3D7_0615500: cdc2-related protein kinase 5
- PF3D7_0307400
- PF3D7_0322000: peptidyl-prolyl cis-trans isomerase
- PF3D7_0417200
- PF3D7_0603300: dihydroorotate dehydrogenase
- PF3D7_1415800: ribosomal RNA small subunit methyltransferase a1
- PF3D7_1127100: deoxyuridine 5'-triphosphate nucleotidohydrolase dUTP pyrophosphatase
- PF3D7_1213600: dynein light chain 1, putative
- PF3D7_0615100: enoyl-acyl carrier reductase
- PF3D7_1115700: cysteine proteinase falcipain 2a falcipain 2
- PF3D7_1115400: cysteine proteinase falcipain 3
- PF3D7_1318100: ferredoxin, putative
- PF3D7_0814900: superoxide dismutase [Fe]
- PF3D7_1444800: fructose-bisphosphate aldolase
- PF3D7_1416500: NADP-specific glutamate dehydrogenase
- PF3D7_1419800: glutathione reductase
- PF3D7_1419300: glutathione S-transferase
- PF3D7_1462800: glyceraldehyde-3-phosphate dehydrogenase
- PF3D7_1216200: glycerol-3-phosphate dehydrogenase [NAD+], putative
- PF3D7_0928900: guanylate kinase
- PF3D7_1351100: conserved protein, unknown function
- PF3D7_1012400: hypoxanthine-guanine phosphoribosyltransferase
- PF3D7_1324900: L-lactate dehydrogenase
- PF3D7_0930300: merozoite surface protein 1
- PF3D7_1035400: merozoite surface protein 3
- PF3D7_1366500: nucleoside diphosphate kinase
- PF3D7_0922900: 3-oxoacyl-[acyl-carrier-protein] reductase
- PF3D7_0922500: phosphoglycerate kinase
- PF3D7_1120100: phosphoglycerate mutase, putative
- PF3D7_1408000: plasmepsin II
- PF3D7_1407800: plasmepsin IV
- PF3D7_1302100: gamete antigen 27/25
- PF3D7_0513300
- PF3D7_1247400
- PF3D7_0907900: peptide deformylase
- PF3D7_1443900: heat shock protein 90, putative
- PF3D7_1144900: ras-related protein Rab-6
- PF3D7_0514600: ribose-5-phosphate isomerase
- PF3D7_1219900: ribulose-phosphate 3-epimerase, putative
- PF3D7_1457200: thioredoxin 1
- PF3D7_0318800: triosephosphate isomerase, putative
- PF3D7_1345500
- PF3D7_0923800
- PF3D7_1345100: thioredoxin 2
- PF3D7_0608800: ornithine aminotransferase
- PF3D7_1454700: 6-phosphogluconate dehydrogenase, decarboxylating, putative
- PF3D7_1327600: nicotinamide/nicotinic acid mononucleotide adenylyltransferase
- PF3D7_1430700: NADP-specific glutamate dehydrogenase
- PF3D7_1436300
- PF3D7_0807500: proteasome subunit alpha type-6, putative

The pathway described above is: Non-redundant malarial structures in the Protein Data Bank (PDB)

Category: Biochemistry > Post-translational - Chaperones and protein structure modifications
